Organism: Homo sapiens

Regulation collected from pathway and interaction resources:
- AR (Androgen receptor) regulates transcription of [this gene product] [HTRIdb; PMID 20610535]

Intercellular roles and location: intracellular, transmembrane, transmembrane predicted

Target: STX10
Identifier: O60499
Protein name: Syntaxin-10